MNXR156754: Ferrypyoverdine P putida KT2440 specific exchange

Reaction: Ferrypyoverdine P putida KT2440 specific [side 1] = Ferrypyoverdine P putida KT2440 specific [side 2]
Mass and charge balanced. Transport between compartments.
Compounds:
- Ferrypyoverdine P putida KT2440 specific (MNXM1092973; biggM:fe3pyovd_kt)

The same reaction in each source database:
- BiGG EX_fe3pyovd_kt_e (Ferrypyoverdine P putida KT2440 specific exchange): Ferrypyoverdine  P putida KT2440 specific [model boundary] = Ferrypyoverdine  P putida KT2440 specific [extracellular]
